Left side:
- 1-(1Z-octadecenyl)-sn-glycero-3-phosphoethanolamine [1-(1Z-octadecenyl)-sn-glycero-3-phosphoethanolamine zwitterion]: CHEBI:229972; formula C23H48NO6P, charge 0; SMILES CCCCCCCCCCCCCCCC/C=C\OC[C@@H](O)COP(=O)([O-])OCC[NH3+]
- (9Z)-octadecenoyl-CoA [oleoyl-CoA(4−)]: CHEBI:57387; formula C39H64N7O17P3S, charge -4; SMILES CCCCCCCC/C=C\CCCCCCCC(=O)SCCNC(=O)CCNC(=O)[C@H](O)C(C)(C)COP(=O)([O-])OP(=O)([O-])OC[C@H]1O[C@@H](n2cnc3c(N)ncnc32)[C@H](O)[C@@H]1OP(=O)([O-])[O-]
Right side:
- 1-(1Z-octadecenyl)-2-(9Z-octadecenoyl)-sn-glycero-3-phosphoethanolamine [1-(1Z-octadecenyl)-2-(9Z-octadecenoyl)-sn-glycero-3-phosphoethanolamine zwitterion]: CHEBI:78340; formula C41H80NO7P, charge 0; SMILES CCCCCCCC/C=C\CCCCCCCC(=O)O[C@H](CO/C=C\CCCCCCCCCCCCCCCC)COP(=O)([O-])OCC[NH3+]
- CoA [coenzyme A(4−)]: CHEBI:57287; formula C21H32N7O16P3S, charge -4; SMILES CC(C)(COP(=O)([O-])OP(=O)([O-])OC[C@H]1O[C@@H](n2cnc3c(N)ncnc32)[C@H](O)[C@@H]1OP(=O)([O-])[O-])[C@@H](O)C(=O)NCCC(=O)NCCS
Status: approved, chemically balanced.

Literature: PMID:32204912

These participants make up RHEA:87487: 1-(1Z-octadecenyl)-sn-glycero-3-phosphoethanolamine + (9Z)-octadecenoyl-CoA = 1-(1Z-octadecenyl)-2-(9Z-octadecenoyl)-sn-glycero-3-phosphoethanolamine + CoA
Specific form of: a 1-O-(1Z-alkenyl)-sn-glycero-3-phosphoethanolamine + an acyl-CoA = a 1-O-(1Z-alkenyl)-2-acyl-sn-glycero-3-phosphoethanolamine + CoA (RHEA:16245)
